PLCD4 (phospholipase C, delta 4)
Signalling relations curated in SPIKE. Organism: Homo sapiens.

Member of: PLC-delta (family)
Interacts with: IPO11 (IP) [PMID 16189514]; TRIM39 (IP) [PMID 16189514]